Kinetic measurements of one enzymatic reaction
Homo sapiens: 1-phosphatidylinositol-4-phosphate 5-kinase (EC 2.7.1.68).
  - forward direction; recombinant; pH 7.6, 22 °C; concentration(ATP) 5e-05 M, Vmax/Km(1-Phosphatidyl-1D-myo-inositol 3-phosphate) 8.333e-05 l g^-1 s^-1, Km(1-Phosphatidyl-1D-myo-inositol 3-phosphate) 2e-05 M, concentration(1-Phosphatidyl-1D-myo-inositol 3-phosphate) 2.5e-07 to 0.0001 M, Vmax 1.667e-09 mol s^-1 g^-1

Reaction: 2 ATP + 2 1-Phosphatidyl-1D-myo-inositol 3-phosphate <-> 2 ADP + 1-Phosphatidyl-1D-myo-inositol 3,4-bisphosphate + 1-Phosphatidyl-1D-myo-inositol 3,5-bisphosphate (SABIO-RK)